Organism: Photobacterium phosphoreum

Member: Long-chain acyl-protein thioester reductase, gene luxC, UniProt P19841, EC 1.2.1.50
  a long-chain fatty aldehyde + NADP(+) + CoA = a long-chain fatty acyl-CoA + NADPH + H(+) [RHEA:15437] PMID:7085612
Member: Acyl transferase, gene luxD, UniProt P41302, EC 2.3.1.-
  Function: Acyl transferase is part of the fatty acid reductase system required for aldehyde biosynthesis; it produces fatty acids for the luminescent reaction.
  Evidence for the pathway: by sequence model

Pathway: fatty acid reduction for biolumincescence (lipid metabolism) in Photobacterium phosphoreum.
